Target: CASP8+FADD+RIPK1+RIPK3
Organism: Homo sapiens
Identifier: complex of Q13158_Q13546_Q14790_Q9Y572

Regulation collected from pathway and interaction resources:
1. Signalling regulators without a cited paper, each inhibits CASP8+FADD+RIPK1+RIPK3: XIAP [KEGG-MEDICUS]

Intercellular roles and location: intracellular